Organism: Homo sapiens
Modification: phosphorylation

Substrates and sites (the sources may list a subunit or partner of the modifying enzyme):
- AIMP1: Ser140 [PhosphoSite, SIGNOR; PMID 20510162]; Ser164 [PhosphoSite]
- AKT1: Thr450 [SIGNOR; PMID 16306447]
- APLP2: Thr736 [BEL-Large-Corpus, HPRD, KEA, PhosphoSite, SIGNOR, phosphoELM; PMID 14970211, 9109675, 15212693]
- APP: Thr668 [PhosphoSite]; Thr743 [HPRD, PhosphoSite, RLIMS-P, SIGNOR, Sparser, phosphoELM; PMID 12917434, 15936948, 20122754, 24610780]
- AR: Ser651 [HPRD, NCI-PID, PhosphoSite, REACH, Sparser, phosphoELM; PMID 16282370, 21512132, 21820033, 24424504]
- ARHGAP8: Ser455 [PhosphoSite, SIGNOR; PMID 28092672]
- ATF2: Thr51 [KEA; PMID 10777545, 15105425, 17081983, 7535770]; Thr53 [KEA, phosphoELM; PMID 11896587, 11971971, 15105425, 17081983]; Thr69 [BEL-Large-Corpus, HPRD, KEA, NCI-PID, PhosphoNetworks, PhosphoSite, Reactome, SIGNOR, phosphoELM; PMID 10777545, 12110590, 12788955, 17081983, 7535770, 7737129, 15068801, 15212693, 15304344, 17626013, 19255142, 7737130, 7824938, 9317150, 9670022]; Thr71 [BEL-Large-Corpus, HPRD, KEA, NCI-PID, PhosphoNetworks, PhosphoSite, RLIMS-P, Reactome, SIGNOR, phosphoELM; PMID 11896587, 11971971, 12110590, 17081983, 602896, 7535770, 7737129, 10777545, 15068801, 15304344, 17626013, 19255142, 7737130, 7824938, 9029150, 9317150, 9670022]; Ser90 [HPRD, PhosphoNetworks, PhosphoSite]
- ATN1: Ser739 [HPRD, KEA, PhosphoSite, SIGNOR, dbPTM, phosphoELM; PMID 12812981, 15302935, 17081983]
- BAD: Ser75 [KEA, REACH, RLIMS-P; PMID 11983683, 29795446]; Ser91 [KEA, NCI-PID, Reactome; PMID 15907327, 14673001]
- BCL2: Thr69 [HPRD, KEA, PhosphoSite, REACH, SIGNOR, Sparser, dbPTM, phosphoELM; PMID 10567572, 18570871, 20919655, 21726807, 23329792, 26999089, 29950132, 31877888, 33498615]; Ser70 [HPRD, KEA, PhosphoNetworks, PhosphoSite, REACH, RLIMS-P, SIGNOR, Sparser, dbPTM, phosphoELM; PMID 10567572, 12039864, 11323415, 18570871, 20919655, 21993018, 22848813, 23329792, 23613775, 26609913, 26999089, 29950132, 31877888, 33498615]; Ser87 [HPRD, KEA, PhosphoNetworks, PhosphoSite, REACH, RLIMS-P, SIGNOR, Sparser, dbPTM, phosphoELM; PMID 10567572, 12039864, 15225643, 18570871, 20919655, 21726807, 23329792, 26999089, 29950132]
- BCL2L1: Thr47 [KEA, PhosphoSite, phosphoELM; PMID 10617621]; Ser62 [KEA, PhosphoNetworks, PhosphoSite, SIGNOR, phosphoELM; PMID 12633850]; Thr115 [KEA, PhosphoNetworks, PhosphoSite, phosphoELM; PMID 10617621]
- BCL2L11: Ser44 [KEA, PhosphoSite, phosphoELM; PMID 12591950]; Ser55 [KEA; PMID 12818176]; Thr56 [HPRD, KEA, PhosphoSite; PMID 12591950]; Ser58 [HPRD, KEA, PhosphoSite; PMID 12591950]; Ser59 [HPRD, KEA, NCI-PID, PhosphoSite; PMID 12818176, 15470142]; Ser69 [HPRD, KEA, NCI-PID, PhosphoSite, Reactome, SIGNOR, phosphoELM; PMID 12818176, 14555991, 15486195, 15470142, 18174237]; Ser73 [KEA; PMID 12818176]; Ser77 [HPRD, KEA, PhosphoSite, SIGNOR, phosphoELM; PMID 12818176, 18691976]; Ser104 [HPRD, KEA, PhosphoSite, phosphoELM; PMID 12591950]; Thr116 [HPRD, KEA, PhosphoSite, SIGNOR, phosphoELM; PMID 12591950]; Ser118 [HPRD, KEA, PhosphoSite, phosphoELM; PMID 12591950]
- BID: Thr59 [PhosphoSite, REACH, RLIMS-P, SIGNOR; PMID 25077544, 27374471]
- BMF: Ser74 [HPRD, KEA, PhosphoSite; PMID 12591950]; Ser77 [HPRD, KEA, PhosphoSite; PMID 12591950]
- CCNB1: Ser126 [HPRD, PhosphoSite, phosphoELM]; Ser128 [HPRD, PhosphoSite, phosphoELM]
- CDC25B: Ser101 [PhosphoSite, SIGNOR; PMID 21807946]; Ser103 [PhosphoSite, SIGNOR; PMID 21807946]; Ser115 [PhosphoSite]; Ser117 [PhosphoSite]
- CDC25C: Ser168 [HPRD, KEA, PhosphoSite, SIGNOR, phosphoELM; PMID 12742231, 20220133]
- CDK4: Thr172 [PhosphoSite]
- CDKN1A: Thr57 [HPRD, KEA, PhosphoSite, SIGNOR, phosphoELM; PMID 12058028, 11779850]; Ser98 [PhosphoSite, REACH, Sparser; PMID 17325029]; Ser130 [BEL-Large-Corpus, HPRD, KEA, PhosphoSite, REACH, RLIMS-P, SIGNOR, phosphoELM; PMID 12058028, 16964243, 18669648, 19664994, 12730199, 20519948]
- CDT1: Thr29 [HPRD, PhosphoSite, REACH, SIGNOR, Sparser, dbPTM, phosphoELM; PMID 21856198, 23075259, 18669648]; Ser391 [PhosphoSite, SIGNOR; PMID 21930785]; Thr402 [PhosphoSite]; Thr406 [PhosphoSite]; Ser411 [PhosphoSite]; Ser491 [PhosphoSite, SIGNOR; PMID 21930785]
- CEBPB: Thr235 [HPRD, KEA, PhosphoSite, phosphoELM; PMID 17570479]
- CEBPE: Thr74 [KEA, PhosphoSite, phosphoELM; PMID 17570479]
- CTBP1: Ser422 [HPRD, PhosphoSite, REACH, SIGNOR; PMID 16984892, 23762064, 28532298]
- CTNNB1: Ser33 [HPRD, PhosphoSite, phosphoELM]; Ser37 [HPRD, PhosphoSite, REACH, phosphoELM; PMID 22369945]; Thr41 [HPRD, PhosphoSite, REACH, phosphoELM; PMID 22369945]
- DCP1A: Ser315 [PhosphoSite]
- DGCR8: Ser153 [PhosphoSite]
- DIABLO: Ser6 [PhosphoSite, RLIMS-P; PMID 25310587]; Ser9 [PhosphoSite]
- EEF1A2: Ser205 [PhosphoSite, SIGNOR; PMID 23608534]; Ser358 [PhosphoSite, SIGNOR; PMID 23608534]
- EEF2K: Ser396 [HPRD, KEA, PhosphoSite, phosphoELM; PMID 12171600, 14709557]
- EIF4ENIF1: Ser301 [HPRD, PhosphoSite, SIGNOR; PMID 22966201]; Ser374 [HPRD, PhosphoSite, SIGNOR; PMID 22966201]; Ser513 [HPRD, PhosphoSite, SIGNOR, phosphoELM; PMID 22966201]; Ser587 [HPRD, PhosphoSite, SIGNOR; PMID 22966201]; Ser693 [HPRD, PhosphoSite, SIGNOR, phosphoELM; PMID 22966201]; Ser752 [PhosphoSite, SIGNOR; PMID 22966201]
- ELF4: Ser641 [PhosphoSite]
- ELK1: Ser383 [HPRD, KEA, NCI-PID, PhosphoNetworks, PhosphoSite, SIGNOR, Sparser, dbPTM, phosphoELM; PMID 11145955, 11309409, 12665513, 12947314, 15782123, 8262053, 8548291, 8887554, 9130707, 10716983, 15014501, 18334532, 7889942, 8007980, 8386592, 8477450, 8846788, 9927426, 10637505]; Ser389 [PhosphoNetworks, SIGNOR; PMID 7651411, 8846788]
- ELK3: Ser357 [HPRD, KEA, phosphoELM; PMID 11042694]
- ESR1: Ser118 [HPRD, KEA, PhosphoSite, phosphoELM; PMID 17570479]; Thr311 [HPRD, PhosphoSite, phosphoELM]
- ETS1: Thr82 [HPRD, PhosphoSite, phosphoELM]
- EWSR1: Thr79 [PhosphoSite]
- FOS: Ser374 [HPRD, PhosphoSite, phosphoELM]
- FOXO3: Ser574 [PhosphoSite, REACH; PMID 27669435]
- FOXO4: Thr227 [PhosphoSite]; Ser230 [PhosphoSite]; Thr451 [BEL-Large-Corpus, HPRD, KEA, NCI-PID, PhosphoNetworks, PhosphoSite, SIGNOR, phosphoELM; PMID 11689711, 15538382, 17570479, 15212693]; Thr455 [HPRD, KEA, NCI-PID, PhosphoNetworks, PhosphoSite, SIGNOR, phosphoELM; PMID 15538382]
- GLE1: Ser88 [PhosphoSite]; Ser92 [PhosphoSite]; Ser93 [PhosphoSite]; Ser99 [PhosphoSite]; Thr102 [PhosphoSite]
- GNMT: Ser10 [PhosphoSite]
- GRB7: Ser194 [PhosphoSite, SIGNOR; PMID 27658202]
- GRK2: Ser670 [HPRD, PhosphoSite, phosphoELM]
- H2AX: Ser140 [REACH, SIGNOR; PMID 19234442, 22972376]
- H3-3B: Ser29 [KEA, SIGNOR; PMID 11278789, 12917630, 15994958]
- H3C3: Ser29 [HPRD, phosphoELM]
- HNRNPK: Ser216 [HPRD, PhosphoSite, SIGNOR, phosphoELM; PMID 11259409]; Ser353 [HPRD, KEA, PhosphoSite, SIGNOR, phosphoELM; PMID 11231586, 11259409]
- HSF1: Ser307 [HPRD, PhosphoNetworks, PhosphoSite, phosphoELM]; Ser363 [HPRD, KEA, PhosphoNetworks, PhosphoSite, SIGNOR, phosphoELM; PMID 10747973, 18669648, 18767875, 19651622, 20068231, 20166139, 17081983]
- IRF3: Ser173 [PhosphoSite, RLIMS-P, SIGNOR; PMID 19153595]
- IRS1: Ser307 [REACH, RLIMS-P, SIGNOR, Sparser; PMID 11606564, 12409308, 12510059, 14579029, 18036196, 23929732, 25623542, 26882989, 28939056, 29207597]; Ser312 [BEL-Large-Corpus, HPRD, KEA, PhosphoNetworks, PhosphoSite, SIGNOR, phosphoELM; PMID 10722755, 11606564, 12351658, 15199052, 15613682, 12510059, 15212693, 18728222]; Ser315 [SIGNOR; PMID 12510059, 14579029]; Ser616 [BEL-Large-Corpus, PhosphoNetworks, SIGNOR; PMID 12510059, 15001544]; Ser636 [PhosphoNetworks, SIGNOR; PMID 12510059]
- ITCH: Ser199 [KEA; PMID 16446428]; Thr222 [KEA; PMID 16446428]; Ser232 [KEA; PMID 16446428]; Ser240 [REACH, SIGNOR, Sparser; PMID 16446428, 17437719, 23435430]; Thr263 [SIGNOR; PMID 16446428]; Ser273 [SIGNOR; PMID 16446428]
- JDP2: Thr148 [HPRD, dbPTM; PMID 11602244, 12225289, 18307971]; Thr159 [HPRD, PhosphoSite, phosphoELM]
- JUN: Ser63 [BEL-Large-Corpus, HPRD, KEA, NCI-PID, PhosphoNetworks, PhosphoSite, REACH, RLIMS-P, Reactome, SIGNOR, Sparser, dbPTM, phosphoELM; PMID 18212344, 18452278, 18669648, 18707149, 19413330, 19664995, 20058876, 20068231, 8137421, 8224842, 8654373, 11896587, 11948398, 15302935, 15378002, 10385525, 10493750, 10617104, 10713700, 10882101, 11562357, 11801649, 12087092, 12881422, 14523011, 15068801, 15212693, 16076903, 17055484, 17143273, 18362184, 29368981, 7600582, 7652575, 7737130, 7992057, 8525045, 9184210, 9305638, 9315636, 9407028, 9487126, 9891069, 17804415, 18650425, 19690332]; Ser73 [BEL-Large-Corpus, HPRD, KEA, NCI-PID, PhosphoSite, REACH, RLIMS-P, Reactome, SIGNOR, Sparser, dbPTM, phosphoELM; PMID 12740383, 18669648, 18707149, 19664995, 11971971, 12531896, 15302935, 15378002, 8137421, 8224842, 8654373, 10385525, 10493750, 10713700, 10882101, 11562357, 11801649, 12087092, 12881422, 14523011, 15068801, 15212693, 16076903, 17055484, 17143273, 18362184, 29368981, 7600582, 7652575, 7737130, 7992057, 8525045, 8607977, 9184210, 9305638, 9315636, 9407028, 9487126, 9891069, 17804415, 18650425]; Thr91 [NCI-PID, PhosphoNetworks, PhosphoSite, REACH, phosphoELM; PMID 14523011, 16076903, 24113186, 7600582, 7652575]; Thr93 [NCI-PID, PhosphoNetworks, PhosphoSite, REACH, phosphoELM; PMID 14523011, 16076903, 24113186, 7600582, 7652575]
- JUNB: Thr102 [HPRD, KEA, PhosphoSite, SIGNOR, phosphoELM; PMID 18669648, 20068231, 8917518, 9889198]; Thr104 [HPRD, KEA, PhosphoSite, SIGNOR, phosphoELM; PMID 18669648, 20068231, 8917518, 9889198]
- JUND: Ser100 [HPRD, PhosphoSite, SIGNOR, phosphoELM; PMID 22327296]
- KRT8: Ser74 [BEL-Large-Corpus, HPRD, KEA, PhosphoNetworks, PhosphoSite, SIGNOR, phosphoELM; PMID 11781324, 11788583, 18691976, 19007248, 9211903, 15972820]; Ser102 [HPRD, PhosphoSite, phosphoELM]; Ser432 [PhosphoNetworks, PhosphoSite]
- LAT: Thr155 [PhosphoSite]; Thr184 [SIGNOR; PMID 15192708]; Thr191 [PhosphoSite]
- LCK: Ser59 [HPRD, PhosphoSite, phosphoELM]
- LIFR: Ser1044 [HPRD, PhosphoSite, phosphoELM]
- LIMD1: Ser272 [KEA, PhosphoSite; PMID 17570479]; Ser277 [PhosphoSite]; Ser421 [PhosphoSite]; Ser424 [PhosphoSite]
- MAPK6: Ser189 [HPRD, PhosphoSite, phosphoELM]
- MAPK8IP1: Ser15 [HPRD, KEA, PhosphoNetworks, PhosphoSite, SIGNOR, phosphoELM; PMID 12756254]; Ser29 [HPRD, KEA, PhosphoNetworks, PhosphoSite, SIGNOR, phosphoELM; PMID 12756254]; Thr103 [BEL-Large-Corpus, HPRD, KEA, PhosphoNetworks, PhosphoSite, SIGNOR, dbPTM, phosphoELM; PMID 12756254, 15911620, 15212693]; Ser197 [HPRD, KEA, PhosphoNetworks, PhosphoSite, SIGNOR, phosphoELM; PMID 12756254]; Thr205 [HPRD, KEA, PhosphoNetworks, PhosphoSite, SIGNOR, dbPTM, phosphoELM; PMID 12756254]; Thr284 [HPRD, KEA, PhosphoNetworks, PhosphoSite, phosphoELM; PMID 12756254]; Ser341 [HPRD, KEA, PhosphoNetworks, PhosphoSite, phosphoELM; PMID 12756254]; Ser421 [HPRD, KEA, PhosphoSite, SIGNOR, phosphoELM; PMID 12756254]
- MAPK8IP3: Thr265 [HPRD, KEA, SIGNOR; PMID 10629060, 15767678]; Thr275 [HPRD, KEA, SIGNOR; PMID 10629060, 15767678]; Thr286 [HPRD, KEA, SIGNOR; PMID 10629060, 15767678]
- MAPKAPK2: Thr25 [HPRD, PhosphoSite, phosphoELM]; Thr222 [HPRD, PhosphoSite, phosphoELM]; Ser272 [HPRD, PhosphoSite, phosphoELM]; Thr334 [HPRD, KEA, PhosphoSite, phosphoELM; PMID 17570479]
- MAPKAPK5: Thr182 [KEA; PMID 9628874]
- MAPT: Thr181 [PhosphoSite]; Ser202 [PhosphoSite]; Thr231 [PhosphoSite]; Ser396 [PhosphoSite]; Ser537 [HPRD, PhosphoSite, phosphoELM]; Thr566 [HPRD, PhosphoSite, phosphoELM]; Ser731 [HPRD, PhosphoSite, phosphoELM]
- MARCKS: Ser46 [PhosphoSite]
- MCL1: Ser64 [PhosphoSite, REACH; PMID 20696142]; Ser121 [BEL-Large-Corpus, HPRD, PhosphoSite, phosphoELM; PMID 12223490]; Thr163 [BEL-Large-Corpus, HPRD, PhosphoSite, SIGNOR, phosphoELM; PMID 12223490, 18676833]
- MEF2C: Ser397 [HPRD, phosphoELM]
- MFN2: Ser27 [SIGNOR, Sparser; PMID 32671064, 34168551, 22748923]
- MYB: Ser653 [HPRD, PhosphoSite, phosphoELM]
- MYC: Ser62 [KEA, PhosphoSite, SIGNOR; PMID 15210690, 10551811]; Ser71 [KEA, PhosphoSite, SIGNOR; PMID 11243879, 10551811]
- MYLK: Ser16 [phosphoELM]
- NCOA3: Thr24 [HPRD, PhosphoSite, phosphoELM]; Ser505 [HPRD, PhosphoSite, phosphoELM]; Ser543 [HPRD, PhosphoSite, phosphoELM]; Ser860 [HPRD, PhosphoSite, phosphoELM]; Ser867 [HPRD, KEA, PhosphoSite, phosphoELM; PMID 17570479]
- NEIL1: Ser61 [PhosphoSite, REACH, SIGNOR, Sparser; PMID 27518429]; Ser207 [PhosphoSite, REACH, SIGNOR, Sparser; PMID 27518429]; Ser306 [PhosphoSite, REACH, RLIMS-P, SIGNOR, Sparser; PMID 27518429]
- NFATC1: Ser172 [PhosphoSite]
- NFATC4: Ser213 [PhosphoSite, REACH, dbPTM; PMID 27893713, 17875713]; Ser217 [PhosphoSite, REACH, dbPTM; PMID 27893713, 17875713]; Ser276 [HPRD, PhosphoSite]; Ser280 [HPRD, PhosphoSite]
- NFE2: Ser157 [PhosphoSite, SIGNOR; PMID 19966288]; Ser346 [PhosphoSite]
- NLRP3: Ser198 [PhosphoSite, REACH, SIGNOR, Sparser; PMID 32693109, 33568399, 33603747, 28943315]
- NR3C1: Ser226 [HPRD, KEA, NCI-PID, PhosphoSite, SIGNOR, Sparser, phosphoELM; PMID 12351702, 18669648, 9199329, 18337589, 23871663, 25159466, 9482836]
- NR4A1: Ser95 [PhosphoSite, SIGNOR; PMID 17023523]; Ser108 [PhosphoSite]
- OSBP2: Ser762 [PhosphoSite]; Ser763 [PhosphoSite]; Ser766 [PhosphoSite]; Ser768 [PhosphoSite]
- PAX2: Ser394 [KEA; PMID 11700324]
- PIN1: Ser115 [PhosphoSite, SIGNOR; PMID 34048060]
- PKM: Thr365 [PhosphoSite, REACH, RLIMS-P, SIGNOR, Sparser; PMID 26258887, 27148264, 27308628, 30087897, 32195169]
- PLA2G4A: Ser505 [HPRD, KEA, PhosphoSite, phosphoELM; PMID 17570479]
- PPARA: Ser12 [HPRD, PhosphoNetworks, PhosphoSite, phosphoELM]; Ser21 [HPRD, PhosphoNetworks, PhosphoSite, phosphoELM]
- PPARG: Ser84 [HPRD, KEA; PMID 9030579]; Ser112 [HPRD, KEA, PhosphoNetworks, PhosphoSite, SIGNOR, phosphoELM; PMID 9030579]
- PPM1J: Ser93 [KEA, SIGNOR; PMID 18553930]; Thr201 [KEA; PMID 18553930]; Thr204 [KEA; PMID 18553930]
- PXN: Ser178 [HPRD, KEA, PhosphoSite, REACH, RLIMS-P, SIGNOR, Sparser; PMID 12853963, 20068231, 18713649, 23890137]
- RARA: Thr181 [NCI-PID, PhosphoSite, phosphoELM; PMID 15657432]; Ser445 [NCI-PID, PhosphoSite, phosphoELM; PMID 15657432]; Ser461 [NCI-PID, PhosphoSite, phosphoELM; PMID 15657432]
- RBM17: Thr71 [PhosphoSite]; Ser222 [PhosphoSite]
- RCAN1: Ser167 [HPRD, PhosphoSite, phosphoELM]
- RCSD1: Ser68 [SIGNOR, dbPTM; PMID 15850461]; Ser83 [SIGNOR, dbPTM; PMID 15850461]; Ser216 [SIGNOR, dbPTM; PMID 15850461, 19369195, 19690332]
- RPS6KA1: Thr368 [HPRD, PhosphoSite, phosphoELM]; Ser372 [HPRD, PhosphoSite, phosphoELM]
- RPS6KB1: Ser434 [KEA, PhosphoSite, RLIMS-P; PMID 17570479, 23816567]
- RPTOR: Ser696 [PhosphoSite]; Thr706 [PhosphoSite]; Ser863 [PhosphoSite, REACH; PMID 24813396, 27043084]
- RUNX2: Ser118 [PhosphoSite]
- RXRA: Thr82 [HPRD, NCI-PID, PhosphoSite, phosphoELM; PMID 10383391, 10938283, 16038797]; Ser260 [HPRD, NCI-PID, PhosphoSite, SIGNOR, phosphoELM; PMID 10383391, 10938283, 16038797, 16551633]
- SARM1: Ser548 [PhosphoSite, SIGNOR; PMID 30333228]
- SFN: Ser186 [KEA, PhosphoNetworks, PhosphoSite, SIGNOR, phosphoELM; PMID 15071501]
- SIRT1: Ser27 [HPRD, PhosphoSite, REACH, RLIMS-P, SIGNOR, Sparser, dbPTM, phosphoELM; PMID 20027304, 22106091, 22622703, 23434668, 24296261, 29578371, 32411327, 15302935, 18838864, 19107194, 19413330]; Ser47 [HPRD, PhosphoSite, REACH, RLIMS-P, SIGNOR, Sparser, dbPTM, phosphoELM; PMID 20027304, 21540183, 22106091, 22622703, 23434668, 29578371, 30205735, 32411327, 32683534, 15302935, 16964243, 17081983, 17924679, 18187866, 18669648, 18838864, 19007248, 19107194, 21471201]; Thr530 [HPRD, PhosphoSite, REACH, RLIMS-P, SIGNOR, Sparser; PMID 20027304, 22106091, 22622703, 23434668, 29578371, 32411327]
- SIRT6: Ser10 [PhosphoSite]
- SND1: Thr103 [PhosphoSite]
- SNTA1: Ser193 [HPRD, PhosphoSite, phosphoELM]; Ser201 [HPRD, PhosphoSite, phosphoELM]
- SP1: Thr278 [PhosphoSite, REACH, SIGNOR, Sparser, dbPTM; PMID 19245816, 21983342, 22266860]; Thr739 [HPRD, PhosphoSite, REACH, RLIMS-P, SIGNOR, Sparser, phosphoELM; PMID 18199680, 19245816, 21983342, 22266860, 25398907, 28831131]
- SREBF1: Thr81 [PhosphoSite]; Ser93 [PhosphoSite]; Ser117 [PhosphoSite]
- STAT1: Tyr701 [SIGNOR; PMID 24913968]
- STAT3: Ser726 [HPRD, KEA; PMID 10521505, 11350938, 12576423, 12763138, 14551213, 18491316, 18669648, 18691976, 19413330, 20058876, 20068231, 9343414, 9872331, 10446219, 11335711, 15465816]; Ser727 [HPRD, KEA, PhosphoSite, REACH, SIGNOR, Sparser, phosphoELM; PMID 10446219, 10521505, 11350938, 12576423, 12763138, 14551213, 18491316, 18669648, 18691976, 19413330, 20058876, 20068231, 9343414, 9872331, 11335711, 15465816, 21702955, 23255093]
- STAT6: Ser707 [PhosphoSite, RLIMS-P, SIGNOR; PMID 21123173]
- STK4: Ser82 [PhosphoSite, RLIMS-P, SIGNOR, Sparser; PMID 20028971, 27042197]
- STMN1: Ser25 [HPRD, PhosphoSite, phosphoELM]; Ser38 [HPRD, PhosphoSite, SIGNOR, Sparser, phosphoELM; PMID 20630875, 30087586]
- STMN2: Ser62 [HPRD, KEA, PhosphoSite, phosphoELM; PMID 17570479]; Ser73 [HPRD, PhosphoSite, REACH, RLIMS-P, Sparser, phosphoELM; PMID 16618812]
- STMN3: Ser60 [PhosphoSite]
- SYT4: Ser135 [PhosphoSite, REACH, SIGNOR, Sparser; PMID 29166604, 18046461]
- TAB1: Ser438 [PhosphoSite]
- TCF3: Thr355 [HPRD, PhosphoSite, phosphoELM]
- TP53: Ser20 [HPRD, PhosphoSite, SIGNOR, phosphoELM; PMID 11896587]; Thr55 [HPRD, PhosphoSite, phosphoELM]; Thr81 [HPRD, KEA, NCI-PID, PhosphoSite, RLIMS-P, SIGNOR; PMID 11283254, 10581258, 11078726, 12531896]
- TP63: Ser51 [PhosphoSite]
- TWIST1: Ser68 [PhosphoSite, SIGNOR; PMID 21502402]
- WDR62: Thr1053 [PhosphoSite, SIGNOR, Sparser; PMID 30566428]
- YAP1: Thr119 [PhosphoSite, dbPTM; PMID 21364637]; Ser138 [PhosphoSite, dbPTM; PMID 18669648, 21364637]; Thr154 [PhosphoSite, dbPTM; PMID 17081983, 18669648, 21364637]; Ser317 [PhosphoSite]; Thr362 [PhosphoSite]; Ser367 [dbPTM; PMID 18669648, 21364637]; Thr412 [dbPTM; PMID 21364637]
- YWHAB: Ser186 [BEL-Large-Corpus, HPRD, KEA, PhosphoNetworks, PhosphoSite, SIGNOR, phosphoELM; PMID 15696159, 7890696]
- YWHAZ: Ser184 [HPRD, KEA, PhosphoNetworks, PhosphoSite, SIGNOR, dbPTM, phosphoELM; PMID 15696159, 11956222, 15071501, 7890696]

Enzyme: MAPK8
Protein name: Mitogen-activated protein kinase 8